# ADRB1
Organism: Homo sapiens
Identifier: P08588
Protein name: Beta-1 adrenergic receptor

Regulation collected from pathway and interaction resources:
1. PRKACA (cAMP-dependent protein kinase catalytic subunit alpha) acts on ADRB1 [PhosphoSite, iPTMnet; PMID 14990580, 16940053, 17170109, 24121510, 24324269, 27816670, 28472170]
2. MAGI2 (Membrane-associated guanylate kinase, WW and PDZ domain-containing protein 2) acts on ADRB1 [DOMINO, HINT, HPRD, IntAct, Lit-BM-17, PDZBase, SPIKE; PMID 11526121, 16316992, 16533813, 17145710]
3. GOPC (Golgi-associated PDZ and coiled-coil motif-containing protein) inhibits ADRB1 [HINT, HPRD, InnateDB, SIGNOR, SPIKE; PMID 15358775, 16316992, 17145710]
4. GIPC1 (PDZ domain-containing protein GIPC1) acts on ADRB1 [HPRD, Lit-BM-17, PDZBase; PMID 12724327, 16316992]
5. ARRB2 (Beta-arrestin-2) inhibits ADRB1 [SIGNOR, Wang; PMID 2163110]
6. DBH+SLC18A1 complex acts on ADRB1 [CellChatDB, CellPhoneDB; PMID 29733063]
7. DBH+SLC18A2 complex acts on ADRB1 [CellChatDB, CellPhoneDB; PMID 29733063]
8. DBH+SLC6A2 complex acts on ADRB1 [CellChatDB, CellPhoneDB; PMID 29733063]
9. NPY (Pro-neuropeptide Y) acts on ADRB1 [Cellinker; PMID 8190350]
10. PNMT+SLC18A1 complex acts on ADRB1 [CellChatDB, CellPhoneDB; PMID 29733063]
11. PNMT+SLC18A2 complex acts on ADRB1 [CellChatDB, CellPhoneDB; PMID 29733063]
12. RARA (Retinoic acid receptor alpha) acts on ADRB1 [SPIKE; PMID 16081280]
13. VIP (VIP peptides) acts on ADRB1 [CellCall, Cellinker; PMID 8190350]
14. Signalling regulators without a cited paper, each activates ADRB1: DBH [HPMR, Wang]; GRK1, GRK2, GRK3, GRK4, GRK5, GRK6, GRK7 [Wang]; IGHV4-38-2, IGHV4-39 [KEGG]
15. Signalling regulators without a cited paper, each acts on ADRB1: PNMT [CellPhoneDB]
16. CREM (cAMP-responsive element modulator) represses transcription of ADRB1 [ExTRI, NTNU.Curated; PMID 8764572]
17. ESR1 (Estrogen receptor) regulates transcription of ADRB1 [HTRIdb, PAZAR, ReMap, DoRothEA confidence B; PMID 18414489]
18. FOXP3 (Forkhead box protein P3) regulates transcription of ADRB1 [HTRIdb; PMID 20554955]
19. MYC (Myc proto-oncogene protein) induces transcription of ADRB1 [GEREDB, TFactS; PMID 12464932]
20. NR3C1 (Glucocorticoid receptor) induces transcription of ADRB1 [ExTRI, NTNU.Curated; PMID 11476950]
21. RARA (Retinoic acid receptor alpha) induces transcription of ADRB1 [PAZAR, TFactS, DoRothEA confidence D; PMID 9448745]
22. RXRA (Retinoic acid receptor RXR-alpha) induces transcription of ADRB1 [TFactS; PMID 9448745]
23. Transcription factors without a cited paper, each represses transcription of ADRB1: EGR1 [PAZAR, TFactS, DoRothEA confidence D]
24. Transcription factors without a cited paper, each induces transcription of ADRB1: SP1 [RegNetwork, TFactS, TRED, DoRothEA confidence D]
25. 439260 acts on ADRB1 [Guide2Pharma; PMID 14730417, 2849109]
26. 5816 acts on ADRB1 [Guide2Pharma; PMID 14730417, 2849109]
27. 951 acts on ADRB1 [Guide2Pharma; PMID 2849109]
28. Phosphorylation at Ser312 by PRKACA [PhosphoSite]
29. Binding partners, no direction known: ARRB1 [BioGRID, HINT, HPRD, Wang; PMID 10862778, 18787115]; DLG1 [HPRD, InnateDB; PMID 16316992, 24324269]; DLG4 [HINT, HPRD, Lit-BM-17; PMID 10995758, 16316992, 11526121]; GPRASP1 [HINT, HPRD, InnateDB, LMPID; PMID 15086532, 15452121, 23441177]; GPRASP2 [HPRD, LMPID; PMID 15086532, 23441177]; MAGI3 [HPRD, IntAct, Lit-BM-17, SPIKE; PMID 16316992, 17145710]

Intercellular roles and location: cell surface, extracellular, intracellular, plasma membrane, plasma membrane transmembrane, receptor, transmembrane